Organism: Homo sapiens
Source: HGNC, mainclass

Members (12):
- PCDH1, PCDH10, PCDH11X, PCDH11Y, PCDH12, PCDH17, PCDH18, PCDH19, PCDH20, PCDH7, PCDH8, PCDH9

Category: Non-clustered protocadherins